Candidate Homo sapiens genes, from OCR of the figure and alias matching: MDM2, TP53, TP63, TP73, YWHAQ, SNAI2, SNAI1, BRAF, ZEB1, MAP2K7, MAP2K1, MAP2K2, EPHB2, MAPK1, MAPK3, ITK, SLC22A3

Caption: Model of MDM2-mediated B-Raf signaling pathway activation through 14-3-3 inducing p53-dependent EMT progression and altering cell sensitivities to cancer drugs. MDM2 may regulate the transcriptional activity of the EMT transcription factors Snail, Slug and ZEB1 through B-Raf and p53-dependent mechanisms, resulting in decreased net production of 14-3-3, which can activate B-Raf. Activation of B-Raf induces the B-Raf signaling pathway. Subsequently, ERK1/2 activates the EMT transcription factors Snail, Slug and ZEB1, which promotes EMT progression. EMT progression induces cells to have different sensitivities to drugs in cell lines and tumors. 14-3-3, tyrosine 3-monooxygenase activation protein ε; EMT, epithelial-to-mesenchymal transition; MDM2, MDM2 proto-oncogene, E3 ubiquitin protein ligase; Slug, Snail family transcriptional repressor 2; Snail, Snail family transcriptional repressor 1; ZEB1, zinc finger E-box binding homeobox 1.
Paper: MDM2 induces EMT via the B-Raf signaling pathway through 14-3-3. Mengting Ou, et al. Oncol Rep. 2021 Jul;46(1):120. PMC8129971, F8
Pathway figure: MDM2 induces EMT via the B-Raf signaling pathway through 14-3-3
